EC 2.6.1.91: UDP-4-amino-4,6-dideoxy-N-acetyl-alpha-D-glucosamine transaminase (BRENDA)
Class: Transferases > Transferring nitrogenous groups > Transaminases
deleted, identical to EC 2.6.1.34

Schoenhofen, I.C.; McNally, D.J.; Vinogradov, E.; Whitfield, D.; Young, N.M.; Dick, S.; Wakarchuk, W.W.; Brisson, J.R.; Logan, S.M. Functional characterization of dehydratase/aminotransferase pairs from Helicobacter and Campylobacter: enzymes distinguishing the pseudaminic acid and bacillosamine biosynthetic pathways (2006), J. Biol. Chem., 281, 723-732.
Organisms: Campylobacter jejuni
Function: physiological function (the enzyme (Cj1121c) is involved in biosynthesis of bacillosamine)

Morrison, J.P.; Troutman, J.M.; Imperiali, B. Development of a multicomponent kinetic assay of the early enzymes in the Campylobacter jejuni N-linked glycosylation pathway (2010), Bioorg. Med. Chem., 18, 8167-8171.
Organisms: Campylobacter jejuni
Function: malfunction (the N-linked glycosylation pathway is greatly reduced in pglE mutants)